Type: protein
Organism: Homo sapiens

Targets:
- [this protein] up-regulates CHRNA1 (indirect). PMID 22309736
- [this protein] up-regulates FZD3 by binding. PMID 15578921
- [this protein] up-regulates LRP6 by binding. PMID 15578921

Regulator: WNT16
Identifier: Q9UBV4
Protein name: Protein Wnt-16